Hexose phosphate transport protein (uhpT, b3666, UniProt P0AGC0)

Organism: Escherichia coli K-12 MG1655
Location: Cell inner membrane; Multi-pass membrane protein
General function: Involved in transmembrane transport
Specific function: Transport protein for sugar phosphate uptake

Metabolites:
Fructose 6-phosphate; Glucosamine 6-phosphate; Glucose 6-phosphate; Mannose 6-phosphate; Phosphate

Gene Ontology:
Component: cell part; integral to membrane; intrinsic to membrane; membrane part
Function: transporter activity
Process: establishment of localization; transmembrane transport; transport

References:
PMID 9278503, PMID 7686882, PMID 15919996, PMID 3301805, PMID 16738553, PMID 1569007, PMID 2156798